Model showing plasma membrane NKCC1 and mitochondrial respiration: a link through leucine? Aerobic respiration utilizes the KREBS cycle and the electron transport chain
Sodium Transporters in Human Health and Disease. Kenneth B. Gagnon, et al. Front Physiol. 2020;11:588664. PMC7947867, FIGURE 4

Model showing plasma membrane NKCC1 and mitochondrial respiration: a link through leucine? Aerobic respiration utilizes the KREBS cycle and the electron transport chain. Through the consumption of oxygen (O2) and NADH (produced by the KREBS/TCA cycle), complexes I–IV produces a proton (H+) gradient in the inner membrane of the mitochondria, which is then used by ATP synthase to produce ATP. The KREBS or TCA cycle is powered by pyruvate which comes from glucose through the process of glycolysis. The glucose comes from uptake at the plasma membrane through a Na+-driven glucose transporter. Glucose transport is facilitated by activation of the IGF-R receptor by insulin and stimulation of the IRS1/PI3K/AKT pathway. AKT also stimulates mTORC1, which stimulates protein translation, thereby facilitating cell growth and proliferation. mTORC1 is also stimulated by leucine which enters cells through the LAT1 transporter – which requires interaction with NKCC1. Note that mitochondrial respiration also produces hydrogen peroxide (through complexes I–IV and through SOD2), which can be converted to water by peroxidases.

Candidate Homo sapiens genes, from OCR of the figure and alias matching: IRS1, DNAJC3, XBP1, SOD2
